# FKH2 regulon

Organism: Candida albicans SC5314
Source: YEASTRACT+
Targets: 892 genes: 0 with DNA binding evidence, 892 with expression evidence, 0 with both
Sign: positive means that the factor raises the gene's expression

Microarray analysis - wt vs TF mutant (indirect evidence; PMID 12455696). Strain SC5314. Condition: YPD 30.C. Genes positively regulated (3):
BDF1, HHF1, HHT1

Microarray analysis - wt vs TF mutant (indirect evidence; PMID 12455696). Strain SC5314. Condition: YPD 30.C. Genes negatively regulated (1):
CDC34

Microarray analysis - wt vs TF mutant (indirect evidence; PMID 12455696). Strain SC5314. Condition: YPAD + 10% serum at 37oC. Genes positively regulated (5):
CSA1, ECE1, HWP1, HYR1, RBT5

Microarray WT vs TF mutant (indirect evidence; PMID 25617770). Strain SC5314. Condition: Yeast growth. Genes negatively regulated (2):
ALS2, GST3

Microarray WT vs TF mutant (indirect evidence; PMID 25617770). Strain SC5314. Condition: Hyphal growth. Genes negatively regulated (1):
CFL2

Microarray WT vs TF mutant (indirect evidence; PMID 25617770). Strain SC5314. Condition: Yeast growth. Genes positively regulated (1):
RHD3

Microarray analysis - wt vs TF mutant (indirect evidence; PMID 25617770). Strain SC5314. Condition: Hyphal growth. Genes negatively regulated (259):
AAH1, AHA1, ALS2, ALS9, AQY1, ARD, ARG11, ARG4, ARO10, ARO4, BUD14, C1_00630W_A, C1_02390W_A, C1_04460C_A, C1_07640C_A, C1_08440C_A, C1_09320C_A, C1_09950C_A, C1_10140C_A, C1_10620W_A, C1_12000C_A, C1_13280C_A, C2_01340W_A, ZRT3, C2_02650C_A,
C2_05270W_A, C2_06530W_A, C2_07550W_A, C2_07630C_A, C2_07790C_A, C2_08690C_A, C2_09880C_A, ECS1, C3_00360W_A, PAL1, C3_01970C_A, C3_03210W_A, C3_07550C_A, C3_07670W_A, C4_02150C_A, C4_02200C_A, C4_02660W_A, C4_02740W_A, C4_03160C_A, C4_03990C_A, C4_05260W_A, C4_06620C_A, C5_00100C_A, C5_00140C_A, C5_01560C_A,
C5_02110W_A, C5_03140C_A, C5_03530C_A, C5_03550W_A, C5_03920C_A, C5_04260W_A, C5_04350C_A, C5_05350W_A, C5_05440C_A, C6_00080C_A, RHT1, C6_00230W_A, C6_00290W_A, C6_00660C_A, C6_01420C_A, C6_01980C_A, C6_02150C_A, C6_02420W_A, C6_02660C_A, C6_02930W_A, C6_02940C_A, EMF1, C6_03590C_A, C6_03620C_A, C6_04240W_A,
C7_01020C_A, C7_02610C_A, C7_03030W_A, C7_03140W_A, C7_03150W_A, C7_03820C_A, C7_03850W_A, C7_03880C_A, C7_03890C_A, C7_04090C_A, CAG1, CAN1, CAR1, CCC1, CDC14, CDC23, CDG1, CEK2, CLB4, CLN3, COF1, CR_00290W_A, CR_00310C_A, CR_00460C_A, CR_00470W_A,
CR_00810W_A, CR_01510C_A, CR_01710W_A, CR_01810C_A, CR_02030C_A, CR_02430C_A, CR_02440W_A, CR_02880W_A, CR_03000C_A, CR_03020C_A, CR_03120W_A, CR_03340C_A, CR_03560W_A, CR_03660C_A, CR_04110W_A, CR_04270C_A, CR_04410W_A, CR_04560C_A, CR_04710W_A, CIS305, CR_05010W_A, CR_05140W_A, CR_05460W_A, CR_06330C_A, CR_06550C_A,
CR_06770C_A, CR_06920W_A, CR_07030C_A, CR_07700W_A, UBC9, CR_08920W_A, CR_09100C_A, CR_09140C_A, STU2, CR_09700W_A, CR_09830W_A, CSM1, CR_10830C_A, CSH1, CTA2, CTA26, CTA6, DAG7, DNM1, DOT4, EBP1, ECI1, ENP1, ENP2, EST1,
FCA1, FDH1, FDH3, FET3, FGR42, FMA1, GAL7, GPD2, GTT11, GUK1, HAK1, HCH1, HGT18, HOS3, HSP104, HSP21, HSP60, HSP70, HST3, IFA14, IFA4, IFI3, IFR2, ILV3, ISY1,
KAR5, KCS1, KRR1, KTR4, LPG20, MAK16, MAM33, MDJ1, MDL1, MDS3, MIG1, MLC1, MNN22, MRP7, MUM2, NCS2, NOG2, NOP8, NTH1, PCL5, PDE1, PEX11, PEX3, PGA13, PGA59,
PHA2, PHO89, POP4, PRE1, PRM9, PSO2, PTH2, PTK2, PTP2, PUS4, RAD18, RAD51, RAD6, RBF1, RBR1, RBR2, REP1, RFX1, RHD3, RMS1, RPC19, RRD1, RRP9, RTA4, SAP8,
SAP99, SFL1, SMX4, SOD4, SOK1, SRB8, SRR1, STE2, STE4, TIM9, TLO34, TOM22, TOP2, TPO4, TUB4, TYE7, UGA3, WH11, WSC1, YHB5, YVH1, ZCF10, ZCF6, tA(AGC)1, tF(GAA)1,
tG(GCC)1, tL(CAA)1, tN(GUU)1, tP(UGG)1, tP(UGG)4, tR(CCG)1, tV(AAC)1, tV(AAC)6, tY(GUA)1

Microarray analysis - wt vs TF mutant (indirect evidence; PMID 25617770). Strain SC5314. Condition: Yeast growth. Genes negatively regulated (241):
AAH1, ADH1, ADH5, ALO1, ALS1, ALS9, ARA1, ARD, ARG1, ARO10, ARP1, ASR1, AUR1, AYR2, C1_00630W_A, C1_01220C_A, C1_07560W_A, C1_08770W_A, C1_10280C_A, C1_10310W_A, C1_11080W_A, C1_12700W_A, C1_14030W_A, C1_14060W_A, C1_14190C_A,
C2_00760C_A, C2_00940W_A, C2_02420C_A, ZTA1, C2_07550W_A, C2_07630C_A, C2_07700C_A, C3_00360W_A, C3_00400C_A, C3_02330C_A, C3_03210W_A, C3_03530W_A, C3_06730W_A, C3_07330W_A, C4_02150C_A, C4_02200C_A, C4_02340W_A, C4_02620C_A, C4_03990C_A, C5_00100C_A, C5_00140C_A, C5_01200W_A, C5_01560C_A, C5_02110W_A, C5_03490C_A,
C5_03780C_A, C5_03910C_A, C5_03920C_A, PSY4, C5_05350W_A, C5_05360C_A, C5_05440C_A, RHT1, C6_00640C_A, GPX31, C6_00930C_A, C6_01420C_A, C6_02790C_A, C6_02800W_A, C6_02930W_A, C6_03620C_A, C6_04280W_A, C7_00310C_A, C7_00420C_A, C7_02280W_A, C7_02610C_A, C7_03160W_A, C7_03480W_A, C7_03590C_A, C7_03780C_A,
C7_03800W_A, C7_03820C_A, C7_04090C_A, SYF2, CAN1, CBP1, CDC50, CDR4, CEF3, CHS5, CHT1, CLB4, CMP1, CR_00090C_A, CR_00110W_A, CR_00290W_A, CR_00310C_A, CR_01130W_A, CR_01570W_A, CR_01720W_A, CR_02800C_A, CR_02880W_A, CR_03000C_A, CR_03020C_A, CR_03560W_A,
CR_03870W_A, CR_04760C_A, CR_04770C_A, CR_04820W_A, CR_04880W_A, CR_05440W_A, CR_05860W_A, CR_06510W_A, CR_06550C_A, CR_06570C_A, CR_06620W_A, CR_06930W_A, CR_07220C_A, CR_08650C_A, CR_08670C_A, CR_08920W_A, SLP3, CR_09010C_A, CR_09070C_A, CR_09100C_A, CR_09140C_A, CR_09440C_A, STU2, CR_09530C_A, CR_09610C_A,
CR_09670C_A, CR_09930W_A, CR_10040W_A, CSH1, CTA2, CTR1, CYR1, DAP1, DDR48, DES1, DLH1, DUG3, EBP1, ECM331, ECM4, FAV2, FRS1, FUM11, GCY1, GDH2, GLX3, GPD2, GPH1, GPX2, GRE2,
GRP2, GYP7, HAK1, HAL9, HGT18, HHT2, HPA2, HSP70, ICL1, IFA14, IFE1, IFR2, IHD1, ISY1, ITR1, KAR2, KAR5, MED5, MLC1, MNN14, MNN22, MNN26, MRF1, MTR2, MUM2,
NAG1, NTH1, OYE2, OYE32, PDE1, PEX11, PEX17, PEX4, PGA1, PGA13, PGA26, PGA30, PGA45, PGA52, PGA7, PGK1, PIKA, PLB3, PLB4.5, PMM1, POL3, POP4, PRC3, PRE1, PRP13,
PSA2, PTH2, PUP2, PUS4, QDR1, RAD51, RBF1, RBR1, RBT5, REP1, RFX2, RHD3, RIB5, RPN5, RPS10, RPT4, SBA1, SEN2, SKN2, SLY41, SOD4, SOD5, SOF1, SOU1, SSK1,
SUR2, TAF19, TLO1, TLO34, TPI1, TPS1, TUB1, TUB4, UGA3, WH11, WOR3, XOG1, XYL2, YAF9, tP(UGG)1, tR(CCG)1

Microarray analysis - wt vs TF overexpression (indirect evidence; PMID 25617770). Strain SC5314. Condition: Control. Genes positively regulated (140):
AAP1, ABD1, ALS2, ARG1, ARG3, ARG8, ARO9, ASR1, BMT3, BUL1, C1_00020C_A, CIS308, C1_05520W_A, C1_06340W_A, C1_06750W_A, C1_07850C_A, C1_08530W_A, C1_10730W_A, C1_11080W_A, C2_00360C_A, C2_01340W_A, NRI1, C2_01450C_A, C2_06270W_A, C2_06890C_A,
C2_07630C_A, C2_08020C_A, C2_09880C_A, C3_00130C_A, C3_00680C_A, C3_03200C_A, C3_06400C_A, C4_00910C_A, C4_01220C_A, C4_01240C_A, C4_02740W_A, C4_05250W_A, C4_05730W_A, C5_00100C_A, C5_03650C_A, C6_01020W_A, C6_01960W_A, CMI1, C6_02450W_A, C6_02930W_A, C6_04370W_A, C7_00310C_A, C7_02260W_A, C7_03030W_A, C7_03150W_A,
C7_03860W_A, CAN1, CAN3, CEF3, CIP1, COF1, CPA2, RON1, CR_04870C_A, CR_06570C_A, CR_06580W_A, CR_06930W_A, CR_07220C_A, CR_07680C_A, CR_09100C_A, CR_09700W_A, CR_10640W_A, CSH1, CSR1, CTA2, CTM1, DEF1, DES1, DLH1, ECM331,
EXG2, FGR17, FKH2, FMP45, GLX3, GOR1, GRP2, GST3, HGC1, HHO1, HHT2, HSP70, IHD2, JEN2, NOC4, PFY1, PGA13, PGA45, PGA57, PLD1, PRX1, PSD2, RBF1, RBR1, RBR2,
RBT1, RCT1, RFX2, RHD3, RIB1, RNR3, RPM2, RPS19A, SAP1, SMC1, SOD5, SSU1, STD1, SYG1, TLO1, TLO7, TLO9, UGT51C1, WH11, ZCF39, tA(AGC)1, tA(UGC)2, tC(GCA)1, tC(GCA)2, tF(GAA)1,
tK(UUU)1, tL(UAA)4, tP(AGG)1, tP(UGG)1, tP(UGG)4, tQ(UUG)1, tR(CCG)1, tS(UGA)1, tT(UGU)1, tT(UGU)2, tV(AAC)1, tV(AAC)6, tW(CCA)1, tY(GUA)1, tY(GUA)4

Microarray analysis - wt vs TF mutant (indirect evidence; PMID 25617770). Strain SC5314. Condition: Hyphal growth. Genes positively regulated (268):
ABD1, ADE12, ADE5,7, AGO1, ALG1, AOX1, APE3, ARE2, ARO9, ARR3, ASH1, ATO1, ATO2, AVT7, AYR2, BUD2, C1_00270W_A, ATG18, C1_01210W_A, C1_01290C_A, C1_01360C_A, C1_01680C_A, C1_03490W_A, C1_03870C_A, C1_03950C_A,
C1_04180W_A, C1_04560W_A, C1_05010C_A, C1_06250W_A, C1_07150W_A, C1_09310C_A, C1_10320W_A, C1_10420C_A, C1_12440W_A, C1_13330C_A, C2_00230W_A, C2_00740C_A, C2_01030W_A, C2_01530C_A, C2_02390W_A, C2_03020C_A, C2_06430C_A, C2_07220W_A, C2_07390C_A, C2_07720C_A, C2_08180C_A, C2_08850C_A, C2_08960C_A, C2_09030W_A, C2_09870W_A,
C3_00190W_A, C3_00680C_A, C3_01020W_A, C3_01130C_A, C3_02900W_A, C3_03370C_A, C3_03380W_A, C3_04420W_A, C3_04720C_A, C3_05290C_A, C3_05400C_A, C3_06530W_A, C3_06710W_A, C3_06990W_A, EVP1, C4_01860C_A, C4_02920W_A, C4_03000C_A, C4_04980W_A, C4_05390W_A, SEG1, C4_05640C_A, C4_05740C_A, C4_05850C_A, C4_05900C_A,
C4_05970W_A, REV1, C4_06040W_A, C4_06230C_A, C4_06420W_A, C4_06440C_A, C4_06470W_A, C4_06650W_A, C4_06730C_A, C4_06740C_A, C4_06770W_A, RVB1, C4_06810C_A, C4_07080C_A, C5_01070C_A, C5_01440C_A, C5_02320C_A, SRG1, C5_02390C_A, C5_03930C_A, C5_03960W_A, C5_04360C_A, C5_04960W_A, C5_05200C_A, C5_05210W_A,
C6_00640C_A, C6_00730W_A, C6_00890W_A, C6_00920W_A, C6_01130W_A, C6_01890C_A, C6_02690C_A, C7_00190W_A, C7_00760C_A, C7_01680C_A, C7_02140W_A, C7_03310W_A, C7_03860W_A, C7_04070C_A, CCT6, CDC4, CDC68, CDS1, CEK1, CFL2, CGT1, CHT2, CHT3, CRH11, CR_00350W_A,
CR_03220C_A, CR_03960C_A, CR_06510W_A, CR_06580W_A, CR_06930W_A, CR_07220C_A, CR_07470W_A, CR_07480W_A, CSA1, CSP2, CTR2, CWH41, DAP2, DBF2, DEF1, DHH1, DUR3, ECE1, ECM14, ECM17, ECM331, EHT1, ERG1, ERG10, ERG11,
ERG2, ERG24, ERG251, ERG26, ERG6, FAA2-3, FAS2, FCY2, FET34, FGR41, FGR6-4, FKH2, FRE10, FRP1, FRS1, FTH1, GAL4, GCA1, GCV2, GDH2, GDH3, GIT2, GOR1, GPM2, GPX1,
GPX2, GVP36, HEM13, HGC1, HGT5, HGT6, HTA2, HYR1, KAR2, KIP4, LAP3, LIP5, LYS2, MAL2, MEP1, MET10, MET14, MET15, MET4, MHP1, MSB2, NCE102, NCP1, NGT1, NOC4,
NOP5, PDC11, PDC12, PFK2, PFY1, PGA10, PGA34, PGA38, PGA45, PGA48, PGA57, PGA6, PGA7, PHM7, PLD1, POL93, PRC2, PSD2, RAS1, RBT5, RDI1, RFX2, RGA2, RIM11, RPD3,
RPM2, RPS19A, RRP42, SAP4, SAP5, SAP6, SCS7, SCW11, SEC23, SEC3, SEO1, SET3, SHM2, SMF3, SNF4, SNO1, SPF1, SPT23, SSA2, SUN41, SUR2, SVF1, TAR1, TFP1, TIF4631,
TOS1, TPD3, TRP5, ULP2, UPC2, VAM3, VCX1, VMA5, VMA8, VPH1, VPS11, VPS2, YMC2, YME1, YVC1, tC(GCA)1, tH(GUG)1, tS(CGA)1

Microarray analysis - wt vs TF mutant (indirect evidence; PMID 25617770). Strain SC5314. Condition: Yeast growth. Genes positively regulated (143):
ADE12, AGO1, AHR1, ALS2, ASH1, ATO2, BRE1, C1_00200C_A, C1_01490W_A, C1_01680C_A, C1_03870C_A, C1_04180W_A, C1_06530C_A, C1_07660W_A, PPR13, C1_10710C_A, CWP419, C1_14180W_A, C2_01060C_A, C2_02390W_A, C2_04730W_A, C2_04850C_A, C2_05770W_A, C2_05860C_A, C2_06430C_A,
C2_06510W_A, SKY2, C2_08180C_A, C2_08960C_A, C2_09030W_A, C2_09690C_A, C3_00680C_A, C3_06950W_A, EVP1, C4_03880W_A, C4_04860W_A, C4_05390W_A, C4_05640C_A, C4_05730W_A, C4_05740C_A, C4_05850C_A, C4_05970W_A, C4_06160W_A, C4_06210C_A, C4_06470W_A, C4_06680C_A, C4_06770W_A, RVB1, C4_06850C_A, C4_07060W_A,
SRG1, C5_03770C_A, C5_04550W_A, C6_00170C_A, C6_01890C_A, C6_02690C_A, C7_01430C_A, C7_01570C_A, C7_01700W_A, C7_02340C_A, C7_02350C_A, CEK1, CHT2, CHT3, CRG1, CR_03250C_A, CR_05210W_A, CR_07110C_A, CSO99, CTR2, DAP2, DBP3, DEF1, DIP5, DLD1,
DUR3, EFG1, ENG1, ERG1, ERG11, ERG2, ERG26, ERG6, FGR41, FKH2, FOX2, FRE10, GCV2, GDH3, GPI7, GPR1, GST3, GVP36, HAP41, HSX11, HTA2, HXT5, HYR1, LEA1, LTP1,
MET14, MET3, MIH1, NDE1, NDH51, NOC4, NUP, NUP60, OPT1, PDC2, PGA25, PGA38, PGA48, PGA53, PGA56, PGA57, PHM7, PHO4, PHO84, PPG1, RBE1, RLI1, RPL82, SCW11, SEC3,
SES1, SFP1, SOD2, STD1, STP2, STP4, SUT1, TAR1, TIM22, TRP4, TRP5, ULP2, VMA8, VPS11, YME1, ZCF6, ZRT2, tS(CGA)1

Microarray analysis - wt vs TF overexpression (indirect evidence; PMID 25617770). Strain SC5314. Condition: Control. Genes negatively regulated (75):
AMN1, AQY1, ASH1, ASK1, GAC1, C1_03410W_A, C1_07360W_A, C1_07810C_A, C1_08440C_A, C1_10110W_A, CWP419, C2_01960C_A, C2_02390W_A, C2_03890W_A, C2_06740W_A, C2_07280W_A, C2_09100C_A, C2_10070W_A, C3_01190C_A, C3_01260C_A, STH1, C3_07110W_A, C3_07140C_A, C3_07460W_A, C4_03850W_A,
C4_04620C_A, C4_05900C_A, C4_07200C_A, C5_03870C_A, C6_02490C_A, C6_04120C_A, CDC14, CHA1, CHT3, CR_00310C_A, NNF1, CR_02670C_A, CR_03020C_A, CR_05840W_A, CR_06020W_A, CSA2, CTA9, CYC1, DAM1, DSE1, ENG1, FCA1, FCY21, FGR41, FGR6-10,
FTR2, GIN4, GYP8, HSP31, HTA2, HTA3, NSP1, PEX3, PGA25, PGA38, PGA53, PHO113, PRI2, RAD54, RBE1, RHD1, ROB1, RPT6, SCW11, SDC1, SOU2, SWE1, TLO34, TLO5, TOS4

Systematic name: C3_00670C_A
Product: forkhead family transcription factor
